ugt5a5 (ZFIN:ZDB-GENE-100406-2)
GO-CAM causal activity model. Organism: Danio rerio.

Annotated activities:
- ugt5a5 has glucuronosyltransferase activity [direct assay: PMID 24728488]